Organism: Homo sapiens

Ligands in cell-cell communication lists:
1. CNTN4 (Contactin-4): listed by Cellinker (via LIANA), LIANA consensus, NicheNet v2
2. APP (Amyloid-beta precursor protein): listed by CellTalkDB, ConnectomeDB2025; PMID 19126676
3. CNTN3 (Contactin-3): listed by NicheNet v2
4. SNCA (Alpha-synuclein): listed by ConnectomeDB2025; inferred from the human pair; PMID 38821932

Receptor: APLP1
Protein name: Amyloid beta precursor like protein 1